Candidate Homo sapiens genes, from OCR of the figure and alias matching: MAPK13, MAPK12, MAPK1, PIK3R6, MAPK3, PRKCD, MAPK10, MAPK9, PRKCG, PRKCH, MAPK14, NOS3, PRKCE, PIK3CD, NMUR1, PIK3R4, MAPK11, PRKCA, PRKCQ, PRKCB, PIK3CB, MAPK8, PRKD3, PRKCI, AKT1, PIK3CG, PIK3R3, SRC, KDR, PIK3CA, PRKCZ, AKT2, PIK3R5, AKT3, SLC7A1, CAV1

Caption: According to Yu et al. (), caveolae and Cav-1 appear to be involved in some of the earliest steps associated with the detection of altered shear stress conditions in blood vessels. In addition, the vascular response (see Figure ) is induced via caveolae and Cav-1, as demonstrated for several signaling pathways. Cav-1 plays important roles in regulating eNOS function. In unstimulated cells, eNOS is maintained in an inactive state through its association with Cav-1. Upon stimulation (e.g., shear stress), Cav-1 and caveolae may allow for the proper organization of various signal transduction pathways or organize the different regulatory proteins necessary for rapid and efficient eNOS activation. Calcium channels and the arginine transporter CAT-1 are localized to caveolae and may therefore allow for efficient eNOS activation (Ca2+ entry and dissociation from Cav-1 in the presence of calmodulin) and availability of substrate. Further activation is also possible via the PI3K and Akt signaling pathways, which enhance NO production following eNOS phosphorylation. Activation of the VEGFR2 signaling pathway is critical for PI3K/Akt activation, but other pathways appear to also mediate MAPK activation (ERK1/2 in particular). These pathways also involve G protein–coupled receptors (GPCRs) and G proteins. Shear stress is associated with increased oxidative stress conditions that lead to the production of ROS. Additionally, shear stress may affect EC interactions with extracellular matrix proteins. This may in turn activate integrin-mediated signaling pathways via caveolae. Src may also directly alter eNOS activity by inducing tyrosine phosphorylation (). Note that only the major affected signal transduction pathways are shown.
Paper: Role of caveolin-1 in the regulation of the vascular shear stress response. Philippe G. Frank, et al. J Clin Invest. 2006 May 1;116(5):1222-1225. PMC1451214, F2
Pathway figure: Role of caveolin-1 in the regulation of the vascular shear stress response
